YMR316C-A (SGD:S000004933)
GO-CAM causal activity model. Organism: Saccharomyces cerevisiae S288C.

Annotated activities:
- YMR316C-A has no recorded biological process [GO_REF:0000015]
- YMR316C-A has no recorded molecular function [GO_REF:0000015]
Other statements:
- YMR316C-A (located in endoplasmic reticulum) [PMID 26928762]